RNA nucleoside formation pathway
Wet-dry cycles enable the parallel origin of canonical and non-canonical nucleosides by continuous synthesis. Sidney Becker, et al. Nat Commun. 2018;9:163. PMC5765019, F1

RNA nucleoside formation pathway. A geothermal environment provides the right set up for the depicted transformations by establishing wet–dry cycles. The prebiotic starting materials are produced from a prebiotic atmosphere and washed into an aqueous environment (e.g. by rain). Major atmospheric components are written in larger letters, whereas minor components are written in smaller letters. Transformations are taking place in different environments, illustrated by various rivers (in light blue). Each environment provides the right setup for different chemistries, leading to several different chemical transformations. This geochemical setup leads to a set of canonical and non-canonical RNA building blocks by continuous synthesis (6a, m1G: R1 = O, R2 = Me, R3 = NH2; 6b, ms2A: R1 = NH, R2 = H, R3 = SMe; 6c, A: R1 = NH, R2 = H, R3 = H; 6d, m2G: R1 = O, R2 = H, R3 = NHMe; 6e, m22G: R1 = O, R2 = H, R3 = N(Me)2; 6f, G: R1 = O, R2 = H, R3 = NH2; 6g, DA: R1 = NH, R2 = H, R3 = NH2; 6h, m2A: R1 = NH, R2 = H, R3 = Me)
